Possible Homo sapiens genes, matched automatically to the figure's text: ASIP, MC1R, MGRN1, MITF, MB, ATRN

Caption: Model of pigment-type switching controlled by dual signaling from MC1R. ASIP, agouti-signaling protein (agouti protein); A-YY (ASIP-YY), a synthetic C-terminal fragment of agouti protein; Mc, melanocyte; Mb, melanoblast; Ub, ubiquitinylation. Melanocortin-1 receptor (MC1R) is shown with some basal activity (left). MC1R can activate both cAMP and another signaling pathway X. Activation of X may be cAMP-dependent or -independent. Agouti protein can antagonize cAMP signaling through its C-terminus (or as ASIP-YY) and can independently antagonize X signaling through its N-terminus and through ATRN and MGRN1, resulting in inhibition of eumelanogenesis and enhancement of pheomelanogenesis. To explain the activation of eumelanogenesis by cAMP, yet persistence of eumelanogenesis when the cAMP signal is withdrawn, a positive feedback loop was suggested. MGRN1 may break the loop by ubiquitinating and destabilizing one component Y. This would lead to a less differentiated state with low MITF activity, permissive for pheomelanogenesis. Reproduced from reference [].
Paper: Elucidation of Melanogenesis Cascade for Identifying Pathophysiology and Therapeutic Approach of Pigmentary Disorders and Melanoma. Tokimasa Hida, et al. Int J Mol Sci. 2020 Sep;21(17):6129. PMC7503925, F6
Pathway figure: Pigment-type switching controlled by dual signaling from MC1R
